An enzyme

Reaction
(2E,6E)-farnesyl diphosphate = (+)-exo-beta-bergamotene + diphosphate

Reactions in KEGG
trans,trans-Farnesyl diphosphate <=> (+)-exo-beta-Bergamotene + Diphosphate (R13104)

Substrates
(2E,6E)-farnesyl diphosphate

Products
(+)-exo-beta-bergamotene; diphosphate

Pathways
Biosynthesis of various antibiotics (map00998)
Metabolic pathways (map01100)
Biosynthesis of secondary metabolites (map01110)

The enzyme described above: (+)-exo-beta-bergamotene synthase
EC 4.2.3.211
Class: Lyases > Carbon-oxygen lyases > Acting on phosphates
Systematic name: (2E,6E)-farnesyl-diphosphate diphosphate-lyase [(+)-exo-beta-bergamotene-forming]

Comment
The enzyme, characterized from the mold Aspergillus fumigatus, participates in the biosynthesis of the meroterpenoid fumagillin.

Orthologs
(+)-exo-beta-bergamotene synthase (AF520, K22569)

History
EC 4.2.3.211 created 2022

References
Lin HC et al. The fumagillin biosynthetic gene cluster in Aspergillus fumigatus encodes a cryptic terpene cyclase involved in the formation of beta-trans-bergamotene. J Am Chem Soc 135:4616-9 (2013) PMID:23488861
